Organism: Homo sapiens
Source: CORUM
Cell line: HEK-293 cells
Purification: coimmunoprecipitation; fluorescent resonance energy transfer
Reference: PMID 19426801

Subunits (2):
- SSTR5 (somatostatin receptor 5): Somatostatin receptor type 5
- SSTR4 (somatostatin receptor 4): Somatostatin receptor type 4

Complex: SSTR4-SSTR5 complex
hSSTR4/hSSTR5 heterodimerization increases in the presence of SST-14 and SSTR4 specific agonist without any noticeable changes with SSTR5 specific agonist. Only hSSTR4 activation induced heterodimerization (PMID: 19426801).
Functions: G protein-coupled receptor signaling pathway; somatostatin signaling pathway
Disease: The role of SSTR4 in the central nervous system has been shown to be associated with neurodegeneration and in the process of inflammation associated pain. In addition to SSTR5, the loss of SSTR4 positive neurons has been shown in Alzheimer's disease patients in comparison to age-matched controls (PMID: 19426801).
